Reaction: Amylopectin + H2O <-> Amylopectin + Amylopectin (SABIO-RK)

Glycine max: alpha-amylase (EC 3.2.1.1), LOC100792499 (F9W2W3). Source: Alpha-amylase from germinating soybean (Glycine max) seeds--purification, characterization and sequential similarity of conserved and catalytic amino acid residues (PMID 20655076).
  H2O + Amylopectin => Amylopectin + Amylopectin; tissue germ; rate law Michaelis-Menten; pH 5.5; Km(Amylopectin) 1.25 mg/ml
Lactobacillus amylovorus: alpha-amylase (EC 3.2.1.1), Q48502. Source: Starch-binding domain affects catalysis in two Lactobacillus alpha-amylases (PMID 15640201).
  Amylopectin + H2O => Amylopectin + Amylopectin; rate law Michaelis-Menten; pH 5, 63 °C; Km(Amylopectin) 2.87 ± 0.29 mg/ml, concentration(unknown compound) 1e+04 M s^-1, kcat/Km(Amylopectin) 450 l g^-1 s^-1, concentration(Amylopectin) 0 to 40 mg/ml, kcat 1300 s^-1
Lactobacillus plantarum: alpha-amylase (EC 3.2.1.1), O06915. Source: Starch-binding domain affects catalysis in two Lactobacillus alpha-amylases (PMID 15640201).
  Amylopectin + H2O => Amylopectin + Amylopectin; rate law Michaelis-Menten; pH 5, 63 °C; concentration(unknown compound) 1e+04 M s^-1, kcat 190 s^-1, Km(Amylopectin) 5.1 ± 0.4 mg/ml, kcat/Km(Amylopectin) 38 l g^-1 s^-1, concentration(Amylopectin) 0 to 40 mg/ml